p-Hydroxybenzalacetone (cpd08872) in ModelSEED biochemistry

formula C10H10O2, charge 0, mass 162.0; SMILES CC(=O)/C=C/c1ccc(O)cc1; InChIKey OCNIKEFATSKIBE-NSCUHMNNSA-N

Synonyms: 4-(p-Hydroxyphenyl)-3-buten-2-one; 4-Hydroxycinnamoylmethane; 4-hydroxybenzalacetone; p-hydroxyphenylbut-3ene-2-one

KEGG C12088; MetaCyc CPD-8636

Formed in:
- H2O + H+ + Malonyl-CoA + 4-Coumaroyl-CoA => 2 CoA + 2 CO2 + p-Hydroxybenzalacetone (rxn24941, EC 2.3.1.-, 2.3.1.212)
Consumed in:
- NADPH + H+ + p-Hydroxybenzalacetone => NADP + 4-hydroxyphenylbutan-2-one (rxn24942, EC 1.3.1.-)